MNXR167162: tRNA(Phe) (4-demethylwyosine(37)-C(7)) aminocarboxypropyltransferase

Reaction: 4-demethylwyosine(37) in tRNA(Phe) (MNXM1089944) + S-adenosyl-L-methionine (MNXM1363767) = 4-demethyl-7-[(3S)-3-amino-3-carboxypropyl]wyosine(37) in tRNA(Phe) (MNXM1090082) + S-methyl-5'-thioadenosine (MNXM1101977)
Not balanced or not checked.
Compounds:
- 4-demethylwyosine(37) in tRNA(Phe) (MNXM1089944; rheaG:10164)
- S-adenosyl-L-methionine (MNXM1363767; chebi:59789), C15H23N6O5S, charge 1, SMILES C[S+](CC[C@H]([NH3+])C(=O)[O-])C[C@H]1O[C@@H](N2C=NC3=C2N=CN=C3N)[C@H](O)[C@@H]1O
- 4-demethyl-7-[(3S)-3-amino-3-carboxypropyl]wyosine(37) in tRNA(Phe) (MNXM1090082; rheaG:10378)
- S-methyl-5'-thioadenosine (MNXM1101977; chebi:17509), C11H15N5O3S, charge 0, SMILES CSC[C@H]1O[C@@H](N2C=NC3=C2N=CN=C3N)[C@H](O)[C@@H]1O
EC numbers: 2.5.1.114 (tRNA(Phe) (4-demethylwyosine(37)-C(7)) aminocarboxypropyltransferase)

The same reaction in each source database:
- Rhea 36355: 4-demethylwyosine(37) in tRNA(Phe) + S-adenosyl-L-methionine = 4-demethyl-7-[(3S)-3-amino-3-carboxypropyl]wyosine(37) in tRNA(Phe) + S-methyl-5'-thioadenosine + H(+)
